Valine, leucine and isoleucine degradation in Mycobacterium tuberculosis
Subsystem of Rienksma2014 - Genome-scale constraint-based metabolic model of M.tuberculosis (BioModels MODEL1411110000), a genome-scale metabolic model of Mycobacterium tuberculosis. It holds 14 reactions and 15 genes.

- (S)-Methylmalonyl-CoA <=> (R)-Methylmalonyl-CoA in the cytoplasm. R02765 (EC 5.1.99.1), encoded by Rv1322A.
- 2-Methylbut-2-enoyl-CoA + Water => (2S,3S)-3-Hydroxy-2-methylbutanoyl-CoA in the cytoplasm. R04204 (EC 4.2.1.17), encoded by Rv1070c or Rv0905 or Rv2486 or Rv1472 or Rv3774.
- (2S,3S)-3-Hydroxy-2-methylbutanoyl-CoA + NAD+ => H+ + 2-Methylacetoacetyl-CoA + NADH in the cytoplasm. R04203 (EC 1.1.1.35), encoded by Rv3774 or Rv1144.
- Coenzyme A + 2-Methylacetoacetyl-CoA <=> Propanoyl-CoA + Acetyl-CoA in the cytoplasm. R00927 (EC 2.3.1.9), encoded by Rv0859 or Rv1074c or Rv1323.
- Water + 2-Methylprop-2-enoyl-CoA => (S)-3-Hydroxyisobutyryl-CoA in the cytoplasm. R04224 (EC 4.2.1.17), encoded by Rv1070c or Rv0905 or Rv2486 or Rv1472 or Rv3774.
- Water + (S)-3-Hydroxyisobutyryl-CoA => Coenzyme A + (S)-3-Hydroxyisobutyrate in the cytoplasm. R05064 (EC 3.1.2.4), no gene assigned.
- (S)-3-Hydroxyisobutyrate + NAD+ => H+ + NADH + (S)-Methylmalonate semialdehyde in the cytoplasm. R05066 (EC 1.1.1.31), encoded by Rv1144 or Rv0751c.
- Coenzyme A + NAD+ + (S)-Methylmalonate semialdehyde => H+ + Propanoyl-CoA + NADH + CO2 in the cytoplasm. R00935 (EC 1.2.1.27), encoded by Rv0753c.
- ATP + 3-Methylcrotonyl-CoA + HCO3- + H+ => ADP + Orthophosphate + 3-Methylglutaconyl-CoA in the cytoplasm. R04138 (EC 6.4.1.4), encoded by Rv2501c and Rv2502c.
- 3-Methylglutaconyl-CoA + Water => (S)-3-Hydroxy-3-methylglutaryl-CoA in the cytoplasm. R02085 (EC 4.2.1.18), no gene assigned.
- (2S)-2-Isopropyl-3-oxosuccinate => 4-Methyl-2-oxopentanoate + CO2 in the cytoplasm. MOP, no gene assigned.
- 4-Methyl-2-oxopentanoate + L-Glutamate <=> L-Leucine + 2-Oxoglutarate in the cytoplasm. R01090 (EC 2.6.1.42), encoded by Rv2210c.
- L-Glutamate + 3-Methyl-2-oxobutanoic acid <=> 2-Oxoglutarate + L-Valine in the cytoplasm. R01214 (EC 2.6.1.42), encoded by Rv2210c.
- 2-Oxoglutarate + L-Isoleucine <=> L-Glutamate + (S)-3-Methyl-2-oxopentanoic acid in the cytoplasm. R02199 (EC 2.6.1.42), encoded by Rv2210c.

Genes: Rv1322A, Rv2210c, Rv1070c, Rv0905, Rv2486, Rv1472, Rv3774, Rv2501c, Rv2502c, Rv1144, Rv0753c, Rv0751c, Rv0859, Rv1074c, Rv1323